Organism: Shewanella amazonensis (strain ATCC BAA-1098 / SB2B)

Sub-pathway: succinate from succinyl-CoA (ligase route)
Step 1 of 1: Succinate--CoA ligase [ADP-forming] subunit beta, gene sucC (Sama_1429), UniProt A1S5I0, EC 6.2.1.5
  succinyl-CoA + ADP + phosphate => succinate + ATP + CoA [RHEA:17661]
  succinyl-CoA + GDP + phosphate => GTP + succinate + CoA [RHEA:22120]
  Cofactors: Mg(2+)
  Evidence for the pathway: by sequence model

Pathway: tricarboxylic acid cycle (carbohydrate metabolism) in Shewanella amazonensis (strain ATCC BAA-1098 / SB2B).
